Fatty acid elongation in Homo sapiens
Subsystem of Bordbar2011_TissueSpecific-Adipocyte_MetabolicNetwork (BioModels MODEL1111070000), a genome-scale metabolic model of Homo sapiens. It holds 6 reactions and 2 genes.

1. fatty-acyl-CoA elongation (n-C20:2CoA, n6) (FAEL202n6)
   5 H+ + Malonyl-CoA + 4 NADPH + O2 + octadecadienoyl-CoA (C18:2CoA, n-6) => CO2 + CoA + eicosadienoyl-CoA (C20:2CoA, n-6) + 3 H2O + 4 NADP+  (cytoplasm)
   Genes: NM_021814.3

2. fatty acid synthase (n-C18:0) (FAS180), EC 2.3.1.85
   3 H+ + hexadecanoate (n-C16:0) + Malonyl-CoA + 2 NADPH => CO2 + CoA + H2O + 2 NADP+ + octadecanoate (n-C18:0)  (cytoplasm)
   Genes: NM_004104.4

3. fatty acid synthase (n-C22:0) (FAS220)
   Eicosanoate (n-C20:0) + 3 H+ + Malonyl-CoA + 2 NADPH => CO2 + CoA + docosanoate (n-C22:0) + H2O + 2 NADP+  (cytoplasm)
   Genes: NM_004104.4

4. fatty acid synthase (n-C6:0) (FAS40)
   Acetyl-CoA + 2 H+ + Malonyl-CoA + 2 NADPH => Butyrate + CO2 + 2 CoA + 2 NADP+  (cytoplasm)
   Genes: NM_004104.4

5. fatty acid synthase (n-C6:0) (FAS60)
   Butyrate + 3 H+ + Malonyl-CoA + 2 NADPH => CO2 + CoA + H2O + Hexanoate + 2 NADP+  (cytoplasm)
   Genes: NM_004104.4

6. fatty acid synthase (n-C8:0) (FAS80)
   3 H+ + Hexanoate + Malonyl-CoA + 2 NADPH => CO2 + CoA + H2O + 2 NADP+ + octanoate  (cytoplasm)
   Genes: NM_004104.4

Genes: NM_021814.3, NM_004104.4